PDHB (pyruvate dehydrogenase (lipoamide) beta)
Signalling relations curated in SPIKE. Organism: Homo sapiens.

Member of: pyruvate dehydrogenase E1 complex (complex)
Interacts with: PDHA1 (IP) [PMID 16189514]; BRF2 (Y2H) [PMID 17145710, 17353931]; WRAP73 (Y2H) [PMID 17145710]; MCC (Y2H) [PMID 17145710]; DLAT (IP) [PMID 16189514, 18206651]; CSH1 (Y2H) [PMID 17145710]; HPCAL1 (IP) [PMID 16713569]; IKBKE (Y2H) [PMID 17145710, 17353931]; PDHX (IP) [PMID 16189514]